ModelSEED biochemistry: EC 4.2.1 (part 5 of 6)

582 reactions.

UDP-glucose 4,6-hydro-lyase (UDP-4-dehydro-6-deoxy-D-glucose-forming) (rxn00215): UDP-glucose => H2O + UDP-4-oxo-6-deoxy-D-glucose. EC 4.2.1.76; dG'0 -12.6 +/- 0.6 kcal/mol (eQuilibrator); KEGG R00293; MetaCyc UDP-GLUCOSE-46-DEHYDRATASE-RXN; Rhea 21500, 21501, 21502, 21503; also called UDP-D-glucose oxidoreductase; UDP-D-glucose-4,6-hydrolyase; UDP-GLUCOSE-4,6-DEHYDRATASE-RXN; UDP-glucose 4,6-dehydratase
UDP-D-glucose-4,6-hydrolyase (rxn27408): UDP-GLUCOSE => H2O + UDP-4-oxo-6-deoxy-D-glucose. EC 4.2.1.76; dG'0 -13.2 +/- 0.5 kcal/mol (eQuilibrator); MetaCyc UDP-GLUCOSE-46-DEHYDRATASE-RXN; also called UDP-D-glucose oxidoreductase; UDP-glucose 4,6-dehydratase; UDP-glucose 4,6-hydro-lyase; UDP-glucose 4,6-hydro-lyase (UDP-4-dehydro-6-deoxy-D-glucose-forming)
UDP-GLUCOSE-4,6-DEHYDRATASE-RXN (rxn31097): UDP-glucose => H2O + UDP-4-oxo-6-deoxy-D-glucose. EC 4.2.1.76; dG'0 -12.6 +/- 0.6 kcal/mol (eQuilibrator); KEGG R00293; MetaCyc UDP-GLUCOSE-46-DEHYDRATASE-RXN; Rhea 21500, 21501, 21502, 21503; also called UDP-D-glucose oxidoreductase; UDP-D-glucose-4,6-hydrolyase; UDP-glucose 4,6-dehydratase; UDP-glucose 4,6-hydro-lyase; obsolete duplicate of rxn00215
trans-L-3-Hydroxyproline hydro-lyase (rxn03037): trans-L-3-Hydroxyproline => H2O + H+ + 1-Pyrroline-2-carboxylate. EC 4.2.1.77; KEGG R04374; MetaCyc TRANS-L-3-HYDROXYPROLINE-DEHYDRATASE-RXN; Rhea 10320, 10321, 10322, 10323; also called trans-3-hydroxy-L-proline hydro-lyase (1-pyrroline-2-carboxylate-forming); trans-L-3-hydroxyproline dehydratase; trans-L-3-hydroxyproline hydro-lyase (delta1-pyrroline-2-carboxylate-forming)
trans-L-3-hydroxyproline hydro-lyase (rxn27341): trans-L-3-Hydroxyproline => H2O + H+ + 1-Pyrroline-2-carboxylate. EC 4.2.1.77; KEGG R04374; MetaCyc TRANS-L-3-HYDROXYPROLINE-DEHYDRATASE-RXN; Rhea 10320, 10321, 10322, 10323; also called trans-3-hydroxy-L-proline hydro-lyase (1-pyrroline-2-carboxylate-forming); trans-L-3-hydroxyproline dehydratase; trans-L-3-hydroxyproline hydro-lyase (delta1-pyrroline-2-carboxylate-forming); obsolete duplicate of rxn03037
3,4-Dihydroxyphenylacetaldehyde hydro-lyase (adding dopamine) (rxn02858): Dopamine + Protocatechuatealdehyde => H2O + (S)-Norlaudanosoline. EC 4.2.1.78; KEGG R04084; MetaCyc RXN-9980
4-Hydroxyphenylacetaldehyde hydro-lyase (adding dopamine) (rxn02997): Dopamine + 4-Hydroxyphenylacetaldehyde => H2O + (S)-Norcoclaurine. EC 4.2.1.78; KEGG R04305; Rhea 16173, 16174, 16175, 16176; also called (S)-norcoclaurine synthase
(S)-norcoclaurine synthase (rxn27097): Dopamine + 4-Hydroxyphenylacetaldehyde => H2O + Norcoclaurine. EC 4.2.1.78; MetaCyc S-NORLAUDANOSOLINE-SYNTHASE-RXN; also called (S)-norlaudanosoline synthase; 4-hydroxyphenylacetaldehyde hydro-lyase (adding dopamine); 4-hydroxyphenylacetaldehyde hydro-lyase [adding dopamine, (S)-norcoclaurine-forming]
(S)-norcoclaurine synthase (rxn32590): Dopamine + 4-Hydroxyphenylacetaldehyde => H2O + (S)-Norcoclaurine. EC 4.2.1.78; KEGG R04305; Rhea 16173, 16174, 16175, 16176; also called 4-Hydroxyphenylacetaldehyde hydro-lyase (adding dopamine); obsolete duplicate of rxn02997
2-Hydroxybutane-1,2,3-tricarboxylate hydro-lyase (rxn03060): 2-Methylcitrate <=> H2O + cis-2-Methylaconitate. EC 4.2.1.79; dG'0 0.8 +/- 0.7 kcal/mol (eQuilibrator); KEGG R04424; BiGG MCITD; also called 2-methylcitrate dehydratase
2-hydroxybutane-1,2,3-tricarboxylate hydro-lyase (rxn17391): (2S,3S)-2-hydroxybutane-1,2,3-tricarboxylate <=> H2O + cis-2-Methylaconitate. EC 4.2.1.79; dG'0 0.8 +/- 0.7 kcal/mol (eQuilibrator); MetaCyc 2-METHYLCITRATE-DEHYDRATASE-RXN; Rhea 17725, 17726, 17727, 17728; also called (2S,3S)-2-hydroxybutane-1,2,3-tricarboxylate hydro-lyase [(Z)-but-2-ene-1,2,3-tricarboxylate-forming]; 2-methylcitrate dehydratase; 2-methylcitrate hydro-lyase; PrpD
2-Hydroxybutane-1,2,3-tricarboxylate hydro-lyase (rxn33487): 2-Methylcitrate <=> H2O + cis-2-Methylaconitate. EC 4.2.1.79; dG'0 0.8 +/- 0.7 kcal/mol (eQuilibrator); KEGG R04424; BiGG MCITD; also called 2-methylcitrate dehydratase; obsolete duplicate of rxn03060, rxn33489, rxn33491, rxn33492
2-Hydroxybutane-1,2,3-tricarboxylate hydro-lyase (rxn33489): 2-Methylcitrate <=> H2O + cis-2-Methylaconitate. EC 4.2.1.79; dG'0 0.8 +/- 0.7 kcal/mol (eQuilibrator); KEGG R04424; BiGG MCITD; also called 2-methylcitrate dehydratase; obsolete duplicate of rxn03060, rxn33487, rxn33491, rxn33492
2-Hydroxybutane-1,2,3-tricarboxylate hydro-lyase (rxn33491): 2-Methylcitrate <=> H2O + cis-2-Methylaconitate. EC 4.2.1.79; dG'0 0.8 +/- 0.7 kcal/mol (eQuilibrator); KEGG R04424; BiGG MCITD; also called 2-methylcitrate dehydratase; obsolete duplicate of rxn03060, rxn33487, rxn33489, rxn33492
2-Hydroxybutane-1,2,3-tricarboxylate hydro-lyase (rxn33492): 2-Methylcitrate <=> H2O + cis-2-Methylaconitate. EC 4.2.1.79; dG'0 0.8 +/- 0.7 kcal/mol (eQuilibrator); KEGG R04424; BiGG MCITD; also called 2-methylcitrate dehydratase; obsolete duplicate of rxn03060, rxn33487, rxn33489, rxn33491
R02601 (rxn01893): H2O + Oxopent-4-enoate <=> 4-Hydroxy-2-oxovalerate. EC 4.2.1.80; dG'0 -5.1 +/- 0.5 kcal/mol (eQuilibrator); KEGG R02601; MetaCyc RXN-13458; BiGG OP4ENH, OP4ENH3; Rhea 22580, 22581, 22582, 22583; also called (2E)-2-hydroxypenta-2,4-dienoate hydratase; 2-oxopent-4-enoate hydratase; 2-oxopent-4-enoate hydratase(m-xylene)
4-Carboxy-4-hydroxy-2-oxoadipate hydro-lyase (rxn03272): 4-Carboxy-4-hydroxy-2-oxoadipate <=> H2O + 4-Carboxy-2-oxo-3-hexenedioate. EC 4.2.1.80; dG'0 1.6 +/- 0.5 kcal/mol (eQuilibrator); KEGG R04781
R05297 (rxn03609): H2O + 2-Oxohex-trans-4-enoate <=> 4-Hydroxy-2-oxohexanoate. EC 4.2.1.80; dG'0 -0.6 +/- 0.4 kcal/mol (eQuilibrator); KEGG R05297
4-Hydroxy-2-oxohexanoate hydro-lyase (rxn04095): H2O + 2-Hydroxy-cis-hex-2,4-dienoate <=> 4-Hydroxy-2-oxohexanoate. EC 4.2.1.80; dG'0 -4.4 +/- 0.5 kcal/mol (eQuilibrator); KEGG R05864; BiGG OP4ENH2; Rhea 32535, 32536, 32537, 32538; also called 2-oxopent-4-enoate hydratase(p-xylene)
4-oxalmesaconate hydratase (rxn12708): H2O + 4-Carboxy-2-hydroxyhexa-2,4-dienedioate <=> 4-oxalcitromalate. EC 4.2.1.80
2-keto-4-pentenoate (vinylpyruvate)hydratase (rxn17400): H2O + 2-keto-4-pentenoate <=> 4-Hydroxy-2-oxovalerate. EC 4.2.1.80; dG'0 -0.6 +/- 0.4 kcal/mol (eQuilibrator); MetaCyc 2-OXOPENT-4-ENOATE-HYDRATASE-RXN; also called 2-keto-4-pentenoate hydratase; 2-oxopent-4-enoate hydratase; 4-hydroxy-2-oxopentanoate hydro-lyase; 4-hydroxy-2-oxopentanoate hydro-lyase (2-oxopent-4-enoate-forming)
unnamed reaction (rxn46158): 5-chloro-4-hydroxy-2-oxopentanoate <=> H2O + (3E)-5-chloro-2-oxopent-3-enoate. EC 4.2.1.80; dG'0 0.6 +/- 0.4 kcal/mol (eQuilibrator); MetaCyc RXN-10381
(S,S)-tartrate hydro-lyase (oxaloacetate-forming) (rxn15040): (S,S)-Tartaric acid => H2O + Oxaloacetate. EC 4.2.1.81; dG'0 -9.2 +/- 0.5 kcal/mol (eQuilibrator); KEGG R00340; MetaCyc D--TARTRATE-DEHYDRATASE-RXN; BiGG DTARTD; Rhea 18289, 18290, 18291, 18292; also called (S,S)-tartrate hydro-lyase; D(-)-tartrate dehydratase; D-tartrate dehydratase
D-Xylonate hydro-lyase (rxn01753): D-Xylonate => H2O + 2-Dehydro-3-deoxy-D-pentonate. EC 4.2.1.82; dG'0 -9.7 +/- 0.7 kcal/mol (eQuilibrator); KEGG R02429
xylonate dehydratase (rxn27446): D-xylonate => H2O + 2-Dehydro-3-deoxy-D-pentonate. EC 4.2.1.82; dG'0 -9.7 +/- 0.7 kcal/mol (eQuilibrator); MetaCyc XYLONATE-DEHYDRATASE-RXN; Rhea 19157, 19158, 19159, 19160; also called D-xylo-aldonate dehydratase; D-xylonate dehydratase; D-xylonate hydro-lyase; D-xylonate hydro-lyase (2-dehydro-3-deoxy-D-xylonate-forming)
2-hydroxy-4-oxobutane-1,2,4-tricarboxylate 2,3-hydro-lyase (rxn03089): 4-Carboxy-4-hydroxy-2-oxoadipate <=> H2O + 4-Oxalomesaconate. EC 4.2.1.83; dG'0 1.6 +/- 0.5 kcal/mol (eQuilibrator); KEGG R04478
Indole-3-acetamide hydro-lyase (rxn02823): Indole-3-acetamide <=> H2O + 3-Indoleacetonitrile. EC 4.2.1.84; KEGG R04020; MetaCyc RXN-7567; also called indole-3-acetonitrile hydratase
acrylamide hydro-lyase (rxn03680): Acrylamide => H2O + Vinyl cyanide. EC 4.2.1.84; KEGG R05379; MetaCyc R310-RXN; also called Nitrile hydratase; acrylonitrile hydratase
benzamide hydro-lyase (rxn03875): H2O + Cyanobenzene <=> Benzamide. EC 4.2.1.84; KEGG R05596
Aliphatic amide hydro-lyase (rxn06257): Aliphatic amide <=> H2O + R-CN. EC 4.2.1.84; KEGG R02826; not balanced as written (MI:H:1/R:-1)
Monocarboxylic acid amide hydro-lyase (rxn06258): Monocarboxylic acid amide <=> H2O + R-CN. EC 4.2.1.84; KEGG R02828
3,5-dibromo-4-hydroxybenzamide hydro-lyase (nitrile-forming) (rxn07594): H2O + Bromoxynil <=> 3,5-Dibromo-4-hydroxybenzamide. EC 4.2.1.84; KEGG R07780
2-phenylacetamide hydro-lyase (nitrile-forming) (rxn07644): H2O + Benzyl cyanide <=> 2-Phenylacetamide. EC 4.2.1.84; KEGG R07854
L-NHase (rxn20284): H+ + Aliphatic-Amides <=> H2O + Nitriles. EC 4.2.1.84; MetaCyc NITRILE-HYDRATASE-RXN; also called 3-cyanopyridine hydratase; H-NHase; NHase; acrylonitrile hydratase; not balanced as written (MI:R:-1|CI:-1)
3-cyanopyridine hydratase (rxn20285): H2O + 3-cyanopyridine <=> Nicotinamide. EC 4.2.1.84; MetaCyc R313-RXN
R310-RXN (rxn30759): Acrylamide => H2O + Vinyl cyanide. EC 4.2.1.84; KEGG R05379; MetaCyc R310-RXN; also called Nitrile hydratase; acrylamide hydro-lyase; acrylonitrile hydratase; obsolete duplicate of rxn03680, rxn31933
R313-RXN (rxn30762): H2O + 3-cyanopyridine <=> Nicotinamide. EC 4.2.1.84; MetaCyc R313-RXN; also called 3-cyanopyridine hydratase; obsolete duplicate of rxn20285
Nitrile hydratase (rxn31933): Acrylamide => H2O + Vinyl cyanide. EC 4.2.1.84; KEGG R05379; MetaCyc R310-RXN; also called acrylamide hydro-lyase; acrylonitrile hydratase; obsolete duplicate of rxn03680, rxn30759
(2R,3S)-2,3-dimethylmalate hydro-lyase (dimethylmaleate-forming) (rxn02202): 2,3-Dimethylmalate <=> H2O + Dimethylmaleic acid. EC 4.2.1.85; dG'0 1.0 +/- 0.6 kcal/mol (openTECR); KEGG R03069; MetaCyc DIMETHYLMALEATE-HYDRATASE-RXN; Rhea 20253, 20254, 20255, 20256; also called (2R,3S)-2,3-dimethylmalate hydro-lyase; 2,3-Dimethylmalate hydro-lyase; dimethylmaleate hydratase
1-(4-hydroxyphenyl)-2-aminoethanol hydro-lyase [deaminating; (4-hydroxyphenyl)acetaldehyde-forming] (rxn02411): Octopamine => NH3 + 4-Hydroxyphenylacetaldehyde. EC 4.2.1.87; dG'0 -4.6 +/- 0.5 kcal/mol (eQuilibrator); KEGG R03358; MetaCyc OCTOPAMINE-DEHYDRATASE-RXN; Rhea 18173, 18174, 18175, 18176; also called 1-(4-hydroxyphenyl)-2-aminoethanol hydro-lyase [deaminating, (4-hydroxyphenyl)acetaldehyde-forming]; 1-(4-hydroxyphenyl)-2-aminoethanol hydro-lyase [deaminating; (4-hydroxyphenyl)acetaldehyde-forming]; Octopamine hydro-lyase (deaminating)
1-(4-Hydroxyphenyl)-2-(methylamino)ethanol hydro-lyase (rxn02412): 1-(4-Hydroxyphenyl)-2-(methylamino)ethanol => Methanamine + 4-Hydroxyphenylacetaldehyde. EC 4.2.1.88; KEGG R03359
1-(4-Hydroxyphenyl)-2-(methylamino)ethanol hydro-lyase (rxn15403): (-)-Sympatol => Methanamine + 4-Hydroxyphenylacetaldehyde. EC 4.2.1.88; KEGG R03359; MetaCyc SYNEPHRINE-DEHYDRATASE-RXN; Rhea 32203, 32204, 32205, 32206; also called (R)-synephrine hydro-lyase (methylamine-forming); 1-(4-hydroxyphenyl)-2-(methylamino)ethanol hydro-lyase (methylamine-forming); synephrine dehydratase
L-carnitine hydro-lyase [4-(trimethylammonio)but-2-enoate-forming] (rxn01410): Carnitine <=> H2O + 4-(Trimethylammonio)but-2-enoate. EC 4.2.1.89; dG'0 -0.2 +/- 0.0 kcal/mol (openTECR); KEGG R01925; MetaCyc CARNDEHYDRA-RXN; also called L-Carnitine hydro-lyase; L-carnitine hydro-lyase; carnitine dehydratase
L-Rhamnonate hydro-lyase (rxn02676): L-Rhamnonate => H2O + 2-Dehydro-3-deoxy-L-rhamnonate. EC 4.2.1.90; dG'0 -8.6 +/- 0.3 kcal/mol (eQuilibrator); KEGG R03774; MetaCyc L-RHAMNONATE-DEHYDRATASE-RXN; Rhea 23080, 23081, 23082, 23083; also called L-rhamnonate dehydratase; L-rhamnonate hydro-lyase (2-dehydro-3-deoxy-L-rhamnonate-forming)
unnamed reaction (rxn44967): H2O => L-Rhamnonate. EC 4.2.1.90; MetaCyc L-RHAMNONATE-DEHYDRATASE-RXN; not balanced as written (MI:C:-6/H:-9/O:-5|CI:1)
Arogenate Dehydratase (rxn33965): Arogenate <=> H2O + CO2 + Phenylalanine. EC 4.2.1.91; not balanced as written (CPDFORMERROR)
R__9Z_11E_14Z___13S__Hydroperoxyoctadeca__9_11_14__trienoate_12_13_hydro_lyase (rxn03115): 2 H+ + 13(S)-HPOT <=> H2O + 13(S)-EOD. EC 4.2.1.92; KEGG R04521; also called (9Z,11E,14Z)-(13S)-Hydroperoxyoctadeca-(9,11,14)-trienoate; 12,13-hydro-lyase; R_9Z_11E_14Z___13S__Hydroperoxyoctadeca__9_11_14__trienoate_12_13_hydro_lyase; not balanced as written (CI:-2)
(9Z,11E,15Z)-(13S)-hydroperoxyoctadeca-9,11,15-trienoate 12,13-hydro-lyase [(9Z,15Z)-(13S)-12,13-epoxyoctadeca-9,11,15-trienoate-forming] (rxn07653): 13(S)-HPOT => H2O + 12,13(S)-EOT. EC 4.2.1.92; KEGG R07863; MetaCyc RXN1F-19; Rhea 24072, 24073, 24074, 24075; also called (9Z,11E,14Z)-(13S)-hydroperoxyoctadeca-9,11,14-trienoate; (9Z,11E,14Z)-(13S)-hydroperoxyoctadeca-9,11,14-trienoate 12,13-hydro-lyase; (9Z,11E,14Z)-(13S)-hydroperoxyoctadeca-9,11,14-trienoate 12,13-hydro-lyase [(9Z)-(13S)-12,13-epoxyoctadeca-9,11-dienoate-forming]; AOS
R07865 (rxn07655): 9(S)-HPOT => H2O + 9,10-EOT. EC 4.2.1.92; KEGG R07865; MetaCyc RXN-8500
Allene oxide synthase (rxn19913): 2 H+ + (9Z,11E,14Z)-(13S)-hydroperoxyoctadeca-(9,11,14)-trienoate <=> H2O + 13(S)-EOD. EC 4.2.1.92; MetaCyc HYDROPEROXIDE-DEHYDRATASE-RXN; also called (9Z,11E,14Z)-(13S)-hydroperoxyoctadeca-9,11,14-trienoate 12,13-hydro-lyase; Hydroperoxide isomerase; not balanced as written (CI:-2)
hydroperoxide isomerase (rxn26517): 13(S)-HPOT => H2O + 12,13(S)-EOT. EC 4.2.1.92; KEGG R07863; MetaCyc RXN1F-19; Rhea 24072, 24073, 24074, 24075; also called (9Z,11E,14Z)-(13S)-hydroperoxyoctadeca-9,11,14-trienoate; (9Z,11E,14Z)-(13S)-hydroperoxyoctadeca-9,11,14-trienoate 12,13-hydro-lyase; (9Z,11E,14Z)-(13S)-hydroperoxyoctadeca-9,11,14-trienoate 12,13-hydro-lyase [(9Z)-(13S)-12,13-epoxyoctadeca-9,11-dienoate-forming]; (9Z,11E,15Z)-(13S)-hydroperoxyoctadeca-9,11,15-trienoate 12,13-hydro-lyase [(9Z,15Z)-(13S)-12,13-epoxyoctadeca-9,11,15-trienoate-forming]; obsolete duplicate of rxn07653, rxn31004
RXN1F-19 (rxn31004): 13(S)-HPOT => H2O + 12,13(S)-EOT. EC 4.2.1.92; KEGG R07863; MetaCyc RXN1F-19; Rhea 24072, 24073, 24074, 24075; also called (9Z,11E,14Z)-(13S)-hydroperoxyoctadeca-9,11,14-trienoate; (9Z,11E,14Z)-(13S)-hydroperoxyoctadeca-9,11,14-trienoate 12,13-hydro-lyase; (9Z,11E,14Z)-(13S)-hydroperoxyoctadeca-9,11,14-trienoate 12,13-hydro-lyase [(9Z)-(13S)-12,13-epoxyoctadeca-9,11-dienoate-forming]; (9Z,11E,15Z)-(13S)-hydroperoxyoctadeca-9,11,15-trienoate 12,13-hydro-lyase [(9Z,15Z)-(13S)-12,13-epoxyoctadeca-9,11,15-trienoate-forming]; obsolete duplicate of rxn07653, rxn26517
Allene oxide synthase (rxn38156): 2 H+ + (9Z,11E,14Z)-(13S)-hydroperoxyoctadeca-(9,11,14)-trienoate <=> H2O + 13(S)-EOD. EC 4.2.1.92; MetaCyc HYDROPEROXIDE-DEHYDRATASE-RXN; also called (9Z,11E,14Z)-(13S)-hydroperoxyoctadeca-9,11,14-trienoate 12,13-hydro-lyase; Hydroperoxide isomerase; not balanced as written (CI:-2); obsolete duplicate of rxn19913
(6S)-6-Hydroxy-1,4,5,6-tetrahydronicotinamide-adenine-dinucleotide hydro-lyase (ATP-hydrolysing) (rxn00099): ATP + (6S)-6-beta-Hydroxy-1,4,5,6-tetrahydronicotinamide-adenine dinucleotide => NADH + ADP + Phosphate + H+. EC 4.2.1.93; KEGG R00129; MetaCyc 4.2.1.93-RXN; Rhea 19017, 19018, 19019, 19020; also called (6S)-6-beta-hydroxy-1,4,5,6-tetrahydronicotinamide-adenine-dinucleotide hydro-lyase (ATP-hydrolysing; (6S)-6beta-hydroxy-1,4,5,6-tetrahydronicotinamide-adenine dinucleotide hydro-lyase (ATP-hydrolysing, NADH-forming); (6S)-6beta-hydroxy-1,4,5,6-tetrahydronicotinamide-adenine-dinucleotide hydro-lyase (ATP-hydrolysing, NADH-forming); (6S)-beta-6-Hydroxy-1,4,5,6-tetrahydronicotinamide-adenine-
ATP-dependent NAD(P)H-hydrate dehydratase (rxn23413): ATP + (6S)-6-beta-Hydroxy-1,4,5,6-tetrahydronicotinamide-adenine dinucleotide 2'-phosphate => NADPH + ADP + Phosphate + H+. EC 4.2.1.93; KEGG R10288; MetaCyc RXN-13139; Rhea 32231, 32232, 32233, 32234; also called (6S)-6beta-hydroxy-1,4,5,6-tetrahydronicotinamide-adenine-dinucleotide-phosphate hydro-lyase (ATP-hydrolysing; NADPH-forming)
Scytalone 7,8-hydro-lyase (rxn02080): Scytalone => H2O + 1,3,8-Naphthalenertriol. EC 4.2.1.94; KEGG R02907; MetaCyc SCYTALONE-DEHYDRATASE-RXN; also called scytalone 7,8-hydro-lyase (1,3,8-trihydroxynaphthalene-forming); scytalone dehydratase
Kievitone-hydrate hydro-lyase (rxn02586): Kievitone hydrate <=> H2O + Kievitone. EC 4.2.1.95; dG'0 1.4 +/- 0.5 kcal/mol (eQuilibrator); KEGG R03622; MetaCyc KIEVITONE-HYDRATASE-RXN; Rhea 23604, 23605, 23606, 23607; also called KHase; kievitone hydratase; kievitone-hydrate hydro-lyase (kievitone-forming)
4a-hydroxytetrahydrobiopterin hydro-lyase (rxn03236): 4a-Hydroxytetrahydrobiopterin <=> H2O + Dihydrobiopterin. EC 4.2.1.96; KEGG R04734; BiGG 4AHD2; Rhea 11920, 11921, 11922, 11923
4a-hydroxytetrahydrobiopterin dehydratase (rxn13714): (6R)-6-(L-erythro-1,2-Dihydroxypropyl)-5,6,7,8-tetrahydro-4a-hydroypterin <=> H2O + Dihydrobiopterin. EC 4.2.1.96; BiGG 4AHD, HTHBPD; not balanced as written (MI:H:1/N:1/O:1)
4a-hydroxytetrahydrobiopterin dehydratase (rxn24515): 4alpha-hydroxy-5,6,7,8-tetrahydrobiopterin => H2O + BIOPTERIN. EC 4.2.1.96; MetaCyc RXN-7908; also called (6R)-6-(L-erythro-1,2-dihydroxypropyl)-5,6,7,8-tetrahydro-4a-hydroxypterin hydro-lyase [(6R)-6-(L-erythro-1,2-dihydroxypropyl)-7,8-dihydro-6H-pterin-forming]; 4a-hydroxytetrahydrobiopterin hydro-lyase; 4alpha-hydroxy-tetrahydropterin dehydratase; pterin-4alpha-carbinolamine dehydratase
RXN-7908.d (rxn38441): 4alpha-hydroxy-5,6,7,8-tetrahydrobiopterin => H2O + BIOPTERIN. EC 4.2.1.96; MetaCyc RXN-7908; also called (6R)-6-(L-erythro-1,2-dihydroxypropyl)-5,6,7,8-tetrahydro-4a-hydroxypterin hydro-lyase [(6R)-6-(L-erythro-1,2-dihydroxypropyl)-7,8-dihydro-6H-pterin-forming]; 4a-hydroxytetrahydrobiopterin dehydratase; 4a-hydroxytetrahydrobiopterin hydro-lyase; 4alpha-hydroxy-tetrahydropterin dehydratase; obsolete duplicate of rxn24515
unnamed reaction (rxn45995): CPD-14931 <=> H2O + 10-FORMYL-DIHYDROFOLATE-GLU-N. EC 4.2.1.96; MetaCyc RXN-13908
Phaseollidin-hydrate hydro-lyase (rxn03233): Phaseollidin hydrate <=> H2O + Phaseollidin. EC 4.2.1.97; dG'0 1.6 +/- 0.5 kcal/mol (eQuilibrator); KEGG R04728; MetaCyc 4.2.1.97-RXN; Rhea 19769, 19770, 19771, 19772; also called 16alpha-Hydroxyprogesterone hydro-lyase; phaseollidin hydratase; phaseollidin-hydrate hydro-lyase (phaseollidin-forming)
16alpha-Hydroxyprogesterone hydro-lyase (rxn02908): 16alpha-Hydroxyprogesterone => H2O + 16-Dehydroprogesterone. EC 4.2.1.98; dG'0 -14.5 +/- 0.7 kcal/mol (eQuilibrator); KEGG R04166; MetaCyc 4.2.1.98-RXN; Rhea 12584, 12585, 12586, 12587; also called 16alpha-dehydroxylase; 16alpha-hydroxyprogesterone dehydratase; 16alpha-hydroxyprogesterone dehydroxylase; 16alpha-hydroxyprogesterone hydro-lyase (16,17-didehydroprogesterone-forming)
16-alpha-Hydroxypregnenolone hydro-lyase (rxn03510): 16-alpha-Hydroxypregnenolone => H2O + 16,17-Didehydropregnenolone. EC 4.2.1.98; dG'0 -14.5 +/- 0.7 kcal/mol (eQuilibrator); KEGG R05174
(2S,3R)-3-Hydroxybutane-1,2,3-tricarboxylate hydro-lyase (rxn03061): Methylisocitrate <=> H2O + cis-2-Methylaconitate. EC 4.2.1.99; dG'0 0.8 +/- 0.7 kcal/mol (eQuilibrator); KEGG R04425; MetaCyc 4.2.1.99-RXN; BiGG MICITD, MICITDr, MICITH; Rhea 17941, 17942, 17943, 17944; also called (2S,3R)-3-hydroxybutane-1,2,3-tricarboxylate hydro-lyase [(Z)-but-2-ene-1,2,3-tricarboxylate-forming]; 2-methylisocitrate dehydratase; methyl-cis-aconitic acid hydratase
2-methylisocitrate dehydratase (rxn33768): H2O + cis-2-Methylaconitate <=> Methylisocitrate. EC 4.2.1.99; dG'0 -0.8 +/- 0.7 kcal/mol (eQuilibrator); KEGG R04425; MetaCyc 4.2.1.99-RXN; BiGG MICITD, MICITDr, MICITH; Rhea 17941, 17942, 17943, 17944; also called (2S,3R)-3-Hydroxybutane-1,2,3-tricarboxylate hydro-lyase; (2S,3R)-3-hydroxybutane-1,2,3-tricarboxylate hydro-lyase; (2S,3R)-3-hydroxybutane-1,2,3-tricarboxylate hydro-lyase [(Z)-but-2-ene-1,2,3-tricarboxylate-forming]; methyl-cis-aconitic acid hydratase; obsolete duplicate of rxn03061, rxn33769, rxn33789
2-methylisocitrate dehydratase (rxn33769): H2O + cis-2-Methylaconitate <=> Methylisocitrate. EC 4.2.1.99; dG'0 -0.8 +/- 0.7 kcal/mol (eQuilibrator); KEGG R04425; MetaCyc 4.2.1.99-RXN; BiGG MICITD, MICITDr, MICITH; Rhea 17941, 17942, 17943, 17944; also called (2S,3R)-3-Hydroxybutane-1,2,3-tricarboxylate hydro-lyase; (2S,3R)-3-hydroxybutane-1,2,3-tricarboxylate hydro-lyase; (2S,3R)-3-hydroxybutane-1,2,3-tricarboxylate hydro-lyase [(Z)-but-2-ene-1,2,3-tricarboxylate-forming]; methyl-cis-aconitic acid hydratase; obsolete duplicate of rxn03061, rxn33768, rxn33789
2-methylisocitrate dehydratase (rxn33789): H2O + cis-2-Methylaconitate <=> Methylisocitrate. EC 4.2.1.99; dG'0 -0.8 +/- 0.7 kcal/mol (eQuilibrator); KEGG R04425; MetaCyc 4.2.1.99-RXN; BiGG MICITD, MICITDr, MICITH; Rhea 17941, 17942, 17943, 17944; also called (2S,3R)-3-Hydroxybutane-1,2,3-tricarboxylate hydro-lyase; (2S,3R)-3-hydroxybutane-1,2,3-tricarboxylate hydro-lyase; (2S,3R)-3-hydroxybutane-1,2,3-tricarboxylate hydro-lyase [(Z)-but-2-ene-1,2,3-tricarboxylate-forming]; methyl-cis-aconitic acid hydratase; obsolete duplicate of rxn03061, rxn33768, rxn33769
Cyclohexa-1,5-dienecarbonyl-CoA hydro-lyase (rxn03876): H2O + Cyclohexa-1,5-dienecarbonyl-CoA <=> 6-Hydroxycyclohex-1-enecarbonyl-CoA. EC 4.2.1.100; dG'0 -0.0 +/- 0.0 kcal/mol (openTECR); KEGG R05597; MetaCyc 4.2.1.100-RXN; Rhea 21856, 21857, 21858, 21859; also called 6-hydroxycyclohex-1-ene-1-carbonyl-CoA hydro-lyase (cyclohexa-1,5-diene-1-carbonyl-CoA-forming); 6-hydroxycyclohex-1-enecarbonyl-CoA hydro-lyase (cyclohexa-1,5-dienecarbonyl-CoA-forming); cyclohexa-1,5-diene-1-carbonyl-CoA hydratase; cyclohexa-1,5-dienecarbonyl-CoA hydratase
trans-feruloyl-CoA hydro-lyase (rxn04024): H2O + Feruloyl-CoA <=> 4-Hydroxy-3-methoxyphenyl-beta-hydroxypropionyl-CoA. EC 4.2.1.101; dG'0 -0.6 +/- 0.4 kcal/mol (eQuilibrator); KEGG R05772; MetaCyc 4.2.1.101-RXN, RXN-10921; Rhea 14517, 14518, 14519, 14520; also called 4-Hydroxy-3-methoxyphenyl-beta-hydroxypropionyl-CoA hydro-lyase (feruloyl-CoA-forming); trans-feruloyl-CoA hydratase; trans-feruloyl-coa hydratase
unnamed reaction (rxn41227): 3-(3,4-dihydroxyphenyl)-3-hydroxypropanoate <=> H2O + Caffeoyl-CoA. EC 4.2.1.101; dG'0 1.9 +/- 0.5 kcal/mol (eQuilibrator); MetaCyc RXN-19743; Rhea 62424, 62425, 62426, 62427
N-cyclohexylformamide hydro-lyase (rxn04023): N-Cyclohexylformamide => H2O + Cyclohexyl isocyanide. EC 4.2.1.103; KEGG R05771; MetaCyc 4.2.1.103-RXN; Rhea 18197, 18198, 18199, 18200; also called N-cyclohexylformamide hydro-lyase (cyclohexyl-isocyanide-forming); cyclohexyl-isocyanide hydratase; isonitrile hydratase
Cyanate C-N-lyase (rxn02529): H+ + H2CO3 + Cyanate => CO2 + Carbamate. EC 4.2.1.104; KEGG R03546; MetaCyc R524-RXN; Rhea 18489, 18490, 18491, 18492; also called Cyanate lyase; carbamate hydro-lyase; cyanase; cyanate aminohydrolase
carbamate hydro-lyase (rxn05063): H2O + Cyanate => Carbamate. EC 4.2.1.104; KEGG R07315
Cyanate aminohydrolase (rxn08277): 3 H+ + H2CO3 + Cyanate => 2 CO2 + NH3. EC 4.2.1.104; KEGG R10079; MetaCyc RXN-12893; BiGG CYNTAH; Rhea 11120, 11121, 11122, 11123; also called carbamate hydro-lyase; cyanase; cyanate C-N-lyase; cyanate hydratase
cyanate C-N-lyase (rxn23233): 3 H+ + H2CO3 + Cyanate => 2 CO2 + NH3. EC 4.2.1.104; KEGG R10079; MetaCyc RXN-12893; BiGG CYNTAH; Rhea 11120, 11121, 11122, 11123; also called Cyanate aminohydrolase; carbamate hydro-lyase; cyanase; cyanate aminohydrolase; obsolete duplicate of rxn08277
carbamate hydro-lyase (rxn32911): H2O + Cyanate => Carbamate. EC 4.2.1.104; KEGG R07315; obsolete duplicate of rxn05063, rxn32912, rxn32914
carbamate hydro-lyase (rxn32912): H2O + Cyanate => Carbamate. EC 4.2.1.104; KEGG R07315; obsolete duplicate of rxn05063, rxn32911, rxn32914
carbamate hydro-lyase (rxn32914): H2O + Cyanate => Carbamate. EC 4.2.1.104; KEGG R07315; obsolete duplicate of rxn05063, rxn32911, rxn32912
Cyanate lyase (rxn33516): H+ + H2CO3 + Cyanate => CO2 + Carbamate. EC 4.2.1.104; KEGG R03546; MetaCyc R524-RXN; Rhea 18489, 18490, 18491, 18492; also called Cyanate C-N-lyase; carbamate hydro-lyase; cyanase; cyanate C-N-lyase; obsolete duplicate of rxn02529, rxn33526
Cyanate lyase (rxn33526): H+ + H2CO3 + Cyanate => CO2 + Carbamate. EC 4.2.1.104; KEGG R03546; MetaCyc R524-RXN; Rhea 18489, 18490, 18491, 18492; also called Cyanate C-N-lyase; carbamate hydro-lyase; cyanase; cyanate C-N-lyase; obsolete duplicate of rxn02529, rxn33516
2-hydroxy-2,3-dihydrogenistein hydro-lyase (genistein-forming) (rxn04608): 2-Hydroxy-2,3-dihydrogenistein => H2O + H+ + Genistein. EC 4.2.1.105; KEGG R06793; MetaCyc RXN-3303; Rhea 36803, 36804, 36805, 36806
2,7,4'-trihydroxyisoflavanone hydro-lyase (daidzein-forming) (rxn05065): 2,7,4'-Trihydroxyisoflavanone => H2O + H+ + Daidzein. EC 4.2.1.105; KEGG R07317; MetaCyc RXN-3284; Rhea 16445, 16446, 16447, 16448; also called 2,7,4'-trihydroxyisoflavanone hydro-lyase; 2-hydroxyisoflavanone dehydratase
2,7-dihydroxy-4'-methoxyisoflavanone hydro-lyase (formononetin-forming) (rxn07537): 2,7-Dihydroxy-4'-methoxyisoflavanone => H2O + H+ + Formononetin. EC 4.2.1.105; KEGG R07723; MetaCyc RXN-3625; also called (formononetin-forming); 2,7-dihydroxy-4'-methoxyisoflavanone hydro-lyase
7alpha,12alpha-dihydroxy-3-oxochol-4-enoate hydro-lyase (rxn05066): 7alpha,12alpha-Dihydroxy-3-oxochol-4-enoate => H2O + 12alpha-Hydroxy-3-oxochola-4,6-dienoate. EC 4.2.1.106; KEGG R07318; MetaCyc 4.2.1.106-RXN, RXN-21336; Rhea 65352, 65353, 65354, 65355; also called 7alpha,12alpha-dihydroxy-3-oxochol-4-enoate hydro-lyase (12alpha-hydroxy-3-oxochola-4,6-dienoate-forming); bile-acid 7alpha-dehydratase
BA7DEHYDRA-RXN.c (rxn19214): 3-oxo-delta4-cholyl-CoA => H2O + 3-oxo-delta4,6-cholyl-CoA. EC 4.2.1.106; MetaCyc BA7DEHYDRA-RXN
3alpha,7alpha,24-trihydroxy-5beta-cholestanoyl-CoA hydro-lyase [3alpha,7alpha-dihydroxy-5beta-cholest-24-enoyl-CoA-forming] (rxn03286): H2O + 3alpha,7alpha-Dihydroxy-5beta-cholest-24-enoyl-CoA <=> 3alpha,7alpha,24-Trihydroxy-5beta-cholestanoyl-CoA. EC 4.2.1.107; dG'0 0.2 +/- 0.5 kcal/mol (eQuilibrator); KEGG R04809
(24R,25R)-3alpha,7alpha,12alpha,24-tetrahydroxy-5beta-cholestanoyl-CoA hydro-lyase (rxn03290): 3alpha,7alpha,12alpha,24-Tetrahydroxy-5beta-cholestanoyl-CoA <=> H2O + 3alpha,7alpha,12alpha-Trihydroxy-5beta-cholest-24-enoyl-CoA. EC 4.2.1.107; dG'0 -0.2 +/- 0.5 kcal/mol (eQuilibrator); KEGG R04813; also called (24R,25R)-3alpha,7alpha,12alpha,24-tetrahydroxy-5beta-cholestanoyl-; CoA hydro-lyase
(24R,25R)-3alpha,7alpha,12alpha,24-tetrahydroxy-5beta-cholestanoyl-CoA hydro-lyase (rxn15496): (24R,25R)-3alpha,7alpha,12alpha,24-Tetrahydroxy-5beta-cholestan-26- oyl-CoA <=> H2O + 3alpha,7alpha,12alpha-Trihydroxy-5beta-cholest-24-enoyl-CoA. EC 4.2.1.107; dG'0 -0.2 +/- 0.5 kcal/mol (eQuilibrator); KEGG R04813
(24R,25R)-3alpha,7alpha,12alpha,24-tetrahydroxy-5beta-cholestanoyl-CoA hydro-lyase (rxn18932): (24R)-hydroxy,(25R)-trihydroxycholestanoyl-CoA <=> H2O + (24E)-3alpha,7alpha,12alpha-trihydroxy-5beta-cholest-24-enoyl-CoA. EC 4.2.1.107; dG'0 -0.2 +/- 0.5 kcal/mol (eQuilibrator); MetaCyc 4.2.1.107-RXN; also called (24R,25R)-3alpha,7alpha,12alpha,24-tetrahydroxy-5beta-cholestanoyl-CoA hydro-lyase [(24E)-3alpha,7alpha,12alpha-trihydroxy-5beta-cholest-24-enoyl-CoA-forming]; 3alpha,7alpha,12alpha-trihydroxy-5beta-cholest-24-enoyl-CoA hydratase; 46 kDa hydratase 2
(24R,25R)-3alpha,7alpha,12alpha,24-tetrahydroxy-5beta-cholestanoyl-CoA hydro-lyase (rxn18933): (24R)-hydroxy,(25R)-trihydroxycholestanoyl-CoA <=> H2O + (24E)-3alpha,7alpha,12alpha-trihydroxy-5beta-cholest-24-enoyl-CoA. EC 4.2.1.107; dG'0 -0.2 +/- 0.5 kcal/mol (eQuilibrator); MetaCyc 4.2.1.107-RXN; also called (24R,25R)-3alpha,7alpha,12alpha,24-tetrahydroxy-5beta-cholestanoyl-CoA hydro-lyase [(24E)-3alpha,7alpha,12alpha-trihydroxy-5beta-cholest-24-enoyl-CoA-forming]; 3alpha,7alpha,12alpha-trihydroxy-5beta-cholest-24-enoyl-CoA hydratase; 46 kDa hydratase 2; obsolete duplicate of rxn18932
RXN-9847.c (rxn25885): H2O + (24E)-3alpha,7alpha-dihydroxy-5beta-cholest-24-enoyl-CoA <=> (24R,25R)-3alpha,7alpha,24-trihydroxy-5beta-cholestanoyl CoA. EC 4.2.1.107; dG'0 0.2 +/- 0.5 kcal/mol (eQuilibrator); MetaCyc RXN-9847
RXN-9847.x (rxn25886): H2O + (24E)-3alpha,7alpha-dihydroxy-5beta-cholest-24-enoyl-CoA <=> (24R,25R)-3alpha,7alpha,24-trihydroxy-5beta-cholestanoyl CoA. EC 4.2.1.107; dG'0 0.2 +/- 0.5 kcal/mol (eQuilibrator); MetaCyc RXN-9847; obsolete duplicate of rxn25885
Ectoine hydro-lyase (rxn04788): H2O + Ectoine => N-gamma-Acetyldiaminobutyrate. EC 4.2.1.108; KEGG R06979; MetaCyc R103-RXN; Rhea 17281, 17282, 17283, 17284; also called 4-N-acetyl-L-2,4-diaminobutanoate hydro-lyase (L-ectoine-forming); EctC; L-ectoine synthase; N-acetyldiaminobutanoate dehydratase
S-methyl-5-thio-D-ribulose-1-phosphate hydro-lyase (rxn05104): methylthioribulose-1-phosphate => H2O + 2,3-diketo5-methylthio-1-phosphopentane. EC 4.2.1.109; dG'0 -8.6 +/- 0.3 kcal/mol (eQuilibrator); KEGG R07392; MetaCyc R145-RXN; BiGG MDRPD, MDRPDr; Rhea 15549, 15550, 15551, 15552; also called 1-PMT-ribulose dehydratase; 5-Methylthio-5-deoxy-D-ribulose 1-phosphate dehydratase; 5-Methylthio-5-deoxy-D-ribulose1-phosphatedehydratase; S-methyl-5-thio-D-ribulose-1-phosphate 4-hydro-lyase [5-(methylthio)-2,3-dioxopentyl-phosphate-forming]